YML096W (SGD:S000004562)
Organism: Saccharomyces cerevisiae S288C
Type: Gene Ontology causal activity model

Annotated activities:
- YML096W has no recorded biological process [no data found: GO_REF:0000015]
- YML096W has no recorded molecular function [no data found: GO_REF:0000015]
Other statements:
- YML096W (located in cytoplasm) [high throughput direct assay: PMID 14562095]